Automatic matches of the figure's words to Homo sapiens gene names (unchecked): MLST8, DEPTOR, RHEB, MTOR, TSC2

Caption: Autophagy induced by nutrient and nutrition stresses via the mTOR and AMPK signal pathways. In response to nutrient deficiency or stress conditions, mTOR is activated following the suppression of the autophagy pathway, whereas energy withdrawal stimulates AMPK activation. This then inhibits mTOR activity by phosphorylation, which promotes the induction of autophagy. ER stresses, hypoxia, and ROS can induce autophagy by enhancing autophagy gene transcription or stimulating the AMPK pathway. (a) The highly conserved Ser/Thr protein kinase TOR is a key sensor and integrator of the amino acid pool signaling. mTORC1 comprises mTOR, Raptor, mLST8, PRAS40, and Deptor. (b) The growth factors regulate mTORC1 through the AKT-TSC1/TSC2 pathway. When growth factors exist, AKT is activated to inhibit TSC1/TSC2 to activate mTORC1, which inhibits the autophagy pathway. (c) The Rag GTPases can activate mTORC1 in response to amino acid signaling by directly binding and activating mTORC1. (d) ATG13 and ULK1, which form complexes with FIP200, can be directly phosphorylated by mTOR to inhibit ULK1 complex activity. (e) AMBRA1, with its ULK1-dependent pattern, induces autophagosome nucleation by promoting Beclin 1 interaction with VPS34. (f) The flux of L-glutamine has been found to be controlled by 2 transporters: SLC1A5 and SLC7A5/SLC3A2. (g) Environmental AMP, ADP, or ATP can directly bind AMPK via the adenine nucleotide-binding sites of the γ subunit. (h) Under glucose deficiency, activation of AMPK promotes autophagy induction by increased ULK1 autophosphorylation. (i) Upon glucose deficiency, the activity of different VPS34 complexes, which include VPS34, p150, ATG14, and Beclin 1 or UVRAG, is regulated. (j) The ER is the site of cellular Ca2+ storage, and continuous removal of Ca2+ from the ER lumen to the cytosol can induce ER stress. An increase in cytosolic Ca2+ has been shown to lead to initiation of autophagy. The ROS-mediated autophagy induction is P53 and P38 dependent. When ROS accumulate, P53 and P38 pathways activate to upregulate autophagic gene expression, which initiates autophagy. AMBRA1, autophagy and beclin regulator 1; AMPK, AMP-activated kinase; ATG, autophagy-related gene; CaMMKβ, calcium/calmodulin-dependent protein kinase kinase beta; Deptor, DEP-domain-containing mTOR-interacting protein; ER, endoplasmic reticulum; FIP200, FAK-family interacting protein of 200 kDa; LKB1, liver kinase B-1; mLST8, mammalian lethal with Sec13 protein 8; mTOR, mammalian target of rapamycin; PRAS40, proline-rich AKT substrate 40 kDa; Raptor, regulatory-associated protein of mTOR; Rheb, Ras homolog enriched in brain; ROS, reactive oxygen species; SLC1A5, solute carrier family 1 member 5; TAK1, transforming growth factor beta-activated kinase 1; TSC, tuberous sclerosis complex; ULK1, Unc-51 like autophagy activating kinase 1; UVRAG, UV radiation resistance associated gene; VPS34, vacuolar protein sorting 34.
Paper: Autophagy: The Last Defense against Cellular Nutritional Stress. Long He, et al. Adv Nutr. 2018 Jul;9(4):493-504. PMC6054220, F2
Pathway figure: Autophagy induced by nutrient and nutrition stresses via the mTOR and AMPK signal pathways
